an N(4)-{beta-D-GlcNAc-(1->2)-alpha-D-Man-(1->3)-[beta-D-GlcNAc-(1->2)-[beta-D-GlcNAc-(1->6)]-alpha-D-Man-(1->6)]-beta-D-Man-(1->4)-beta-D-GlcNAc-(1->4)-beta-D-GlcNAc}-L-asparaginyl-[protein] + UDP-N-acetyl-alpha-D-glucosamine = an N(4)-{beta-D-GlcNAc-(1->2)-alpha-D-Man-(1->3)-[beta-D-GlcNAc-(1->2)-[beta-D-GlcNAc-(1->4)]-[beta-D-GlcNAc-(1->6)]-alpha-D-Man-(1->6)]-beta-D-Man-(1->4)-beta-D-GlcNAc-(1->4)-beta-D-GlcNAc}-L-asparaginyl-[protein] + UDP + H(+)
Rhea reaction RHEA:84303

Participants:
- an N(4)-{beta-D-GlcNAc-(1->2)-alpha-D-Man-(1->3)-[beta-D-GlcNAc-(1->2)-[beta-D-GlcNAc-(1->6)]-alpha-D-Man-(1->6)]-beta-D-Man-(1->4)-beta-D-GlcNAc-(1->4)-beta-D-GlcNAc}-L-asparaginyl-[protein]: GENERIC:17733; reactive part an N(4)-{beta-D-GlcNAc-(1->2)-alpha-D-Man-(1->3)-[beta-D-GlcNAc-(1->2)-[beta-D-GlcNAc-(1->6)]-alpha-D-Man-(1->6)]-beta-D-Man-(1->4)-beta-D-GlcNAc-(1->4)-beta-D-GlcNAc}-L-Asn residue (CHEBI:187874)
- UDP-N-acetyl-alpha-D-glucosamine [UDP-N-acetyl-α-D-glucosamine(2−)]: CHEBI:57705; formula C17H25N3O17P2, charge -2; SMILES CC(=O)N[C@H]1[C@@H](OP(=O)([O-])OP(=O)([O-])OC[C@H]2O[C@@H](n3ccc(=O)[nH]c3=O)[C@H](O)[C@@H]2O)O[C@H](CO)[C@@H](O)[C@@H]1O
- an N(4)-{beta-D-GlcNAc-(1->2)-alpha-D-Man-(1->3)-[beta-D-GlcNAc-(1->2)-[beta-D-GlcNAc-(1->4)]-[beta-D-GlcNAc-(1->6)]-alpha-D-Man-(1->6)]-beta-D-Man-(1->4)-beta-D-GlcNAc-(1->4)-beta-D-GlcNAc}-L-asparaginyl-[protein]: GENERIC:20344; reactive part an N(4)-{beta-D-GlcNAc-(1->2)-alpha-D-Man-(1->3)-[beta-D-GlcNAc-(1->2)-[beta-D-GlcNAc-(1->4)]-[beta-D-GlcNAc-(1->6)]-alpha-D-Man-(1->6)]-beta-D-Man-(1->4)-beta-D-GlcNAc-(1->4)-beta-D-GlcNAc}-L-Asn residue (CHEBI:233673)
- UDP [UDP(3−)]: CHEBI:58223; formula C9H11N2O12P2, charge -3; SMILES O=c1ccn([C@@H]2O[C@H](COP(=O)([O-])OP(=O)([O-])[O-])[C@@H](O)[C@H]2O)c(=O)[nH]1
- H(+) [hydron]: CHEBI:15378; formula H, charge 1; SMILES [H+]
Reaction SMILES (left to right): *N[C@@H](CC(=O)N[C@@H]1O[C@H](CO)[C@@H](O[C@@H]2O[C@H](CO)[C@@H](O[C@@H]3O[C@H](CO[C@H]4O[C@H](CO[C@@H]5O[C@H](CO)[C@@H](O)[C@H](O)[C@H]5NC(C)=O)[C@@H](O)[C@H](O)[C@@H]4O[C@@H]4O[C@H](CO)[C@@H](O)[C@H](O)[C@H]4NC(C)=O)[C@@H](O)[C@H](O[C@H]4O[C@H](CO)[C@@H](O)[C@H](O)[C@@H]4O[C@@H]4O[C@H](CO)[C@@H](O)[C@H](O)[C@H]4NC(C)=O)[C@@H]3O)[C@H](O)[C@H]2NC(C)=O)[C@H](O)[C@H]1NC(C)=O)C(*)=O.CC(=O)N[C@H]1[C@@H](OP(=O)([O-])OP(=O)([O-])OC[C@H]2O[C@@H](N3C=CC(=O)NC3=O)[C@H](O)[C@@H]2O)O[C@H](CO)[C@@H](O)[C@@H]1O>>*N[C@@H](CC(=O)N[C@@H]1O[C@H](CO)[C@@H](O[C@@H]2O[C@H](CO)[C@@H](O[C@@H]3O[C@H](CO[C@H]4O[C@H](CO[C@@H]5O[C@H](CO)[C@@H](O)[C@H](O)[C@H]5NC(C)=O)[C@@H](O[C@@H]5O[C@H](CO)[C@@H](O)[C@H](O)[C@H]5NC(C)=O)[C@H](O)[C@@H]4O[C@@H]4O[C@H](CO)[C@@H](O)[C@H](O)[C@H]4NC(C)=O)[C@@H](O)[C@H](O[C@H]4O[C@H](CO)[C@@H](O)[C@H](O)[C@@H]4O[C@@H]4O[C@H](CO)[C@@H](O)[C@H](O)[C@H]4NC(C)=O)[C@@H]3O)[C@H](O)[C@H]2NC(C)=O)[C@H](O)[C@H]1NC(C)=O)C(*)=O.O=C1C=CN([C@@H]2O[C@H](COP(=O)([O-])OP(=O)([O-])[O-])[C@@H](O)[C@H]2O)C(=O)N1.[H+]
Status: approved, chemically balanced.

Enzymes curated in Swiss-Prot (1 proteins, 1 organisms):
- Gallus gallus (Chicken): MGAT4C, Alpha-1,6-mannosyl-glycoprotein 4-beta-N-acetylglucosaminyltransferase (Q9DGD1; physiological direction left-to-right; experimental; PMID:10903319, PMID:16428802, PMID:10962001)

Literature: PMID:16428802, PMID:10903319
